BirA-AccB complex

Organism: Escherichia coli K-12

Subunits
Bifunctional protein BirA (birA, UniProt P06709), EC 6.3.4.15. Involved in biotin-[acetyl-CoA-carboxylase] ligase activity. BirA acts both as a biotin-operon repressor and as the enzyme that synthesizes the corepressor, acetyl-CoA:carbon-dioxide ligase. This protein also activates biotin to form biotinyl-5'- adenylate and transfers the biotin moiety to biotin-accepting proteins.
Biotin carboxyl carrier protein of acetyl-CoA carboxylase (accB, UniProt P0ABD8). Involved in acetyl-CoA carboxylase activity. This protein is a component of the acetyl coenzyme A carboxylase complex; first, biotin carboxylase catalyzes the carboxylation of the carrier protein and then the transcarboxylase transfers the carboxyl group to form malonyl-CoA.

Reactions it takes part in
biotin-[acetyl-CoA carboxylase] synthetase + biotin carboxyl carrier protein => BirA-AccB complex

Regulation
BirA-AccB complex inhibits (-) Promoter